Reaction: (9Z,12Z,15Z)-octadecatrienoate + O2 + 2 NADPH = 2 NADP(+) + A-12(13)-EpODE + H2O
Not balanced or not checked.
Compounds:
- (9Z,12Z,15Z)-octadecatrienoate (MNXM1108303; chebi:32387), C18H29O2, charge -1, SMILES CC/C=C\C/C=C\C/C=C\CCCCCCCC(=O)[O-]
- O2 (MNXM735438; chebi:15379), O2, charge 0, SMILES O=O
- NADPH (MNXM738702; chebi:57783), C21H26N7O17P3, charge -4, SMILES NC(=O)C1=CN([C@@H]2O[C@H](COP(=O)([O-])OP(=O)([O-])OC[C@H]3O[C@@H](N4C=NC5=C4N=CN=C5N)[C@H](OP(=O)([O-])[O-])[C@@H]3O)[C@@H](O)[C@H]2O)C=CC1
- NADP(+) (MNXM5; chebi:58349), C21H25N7O17P3, charge -3, SMILES NC(=O)C1=CC=C[N+]([C@@H]2O[C@H](COP(=O)([O-])OP(=O)([O-])OC[C@H]3O[C@@H](N4C=NC5=C4N=CN=C5N)[C@H](OP(=O)([O-])[O-])[C@@H]3O)[C@@H](O)[C@H]2O)=C1
- A-12(13)-EpODE (MNXM9679; chebi:88462), C18H30O3, charge 0, SMILES CC/C=C\CC1OC1C/C=C\CCCCCCCC(=O)O
- H2O (WATER; mnx:WATER), H2O, charge 0, SMILES [H]O[H]

The same reaction in each source database:
- ModelSEED: 2 NADPH + O2 + Linolenate = H2O + 2 NADP + 12,13-epoxyoctadeca-9,15-dienoate

Names: RXN-12138.c; RXN-12138.v

Source identifiers: ModelSEED rxn22456, ModelSEED rxn22457
MetaNetX MNXR176282
